Rocuronium
KEGG compound C07556

Properties
* Formula: C32H53N2O4
* Exact mass: 529.4005
* Mol weight: 529.77

Cross-references
* CAS: 143558-00-3
* PubChem: 9759
* ChEBI: 8884
* PDB-CCD: RBR[PDBj]
* NIKKAJI: J441.674K
